Pax7 (MGI:MGI:97491)
GO-CAM causal activity model. Organism: Mus musculus.

Annotated activities:
- Pax7 has DNA-binding transcription factor activity [author statement supported by traceable reference: PMID 10197584]
- Pax7 has DNA-binding transcription factor activity, RNA polymerase II-specific [direct assay: PMID 23070814]
- Pax7 acts causally upstream of or within skeletal muscle satellite cell commitment (occurs in skeletal musculature; results in commitment to skeletal muscle satellite cell) [mutant phenotype: PMID 11030621]
- Pax7 acts causally upstream of or within muscle tissue morphogenesis [genetic interaction: PMID 19531352]
- Pax7 acts causally upstream of or within regulation of DNA binding [mutant phenotype: PMID 23070814]
- Pax7 acts causally upstream of or within embryonic skeletal system development (results in development of maxilla) [mutant phenotype: PMID 8631261]
- Pax7 acts causally upstream of or within animal organ morphogenesis [author statement supported by traceable reference: PMID 10197584]
- Pax7 acts causally upstream of or within positive regulation of transcription by RNA polymerase II (input Id3) [mutant phenotype: PMID 22862948]
- Pax7 acts causally upstream of or within skeletal muscle tissue development (results in development of skeletal musculature) [mutant phenotype: PMID 11030621]
- Pax7 acts causally upstream of or within dorsal/ventral neural tube patterning (occurs in neural tube) [direct assay: PMID 18590716]
- Pax7 acts causally upstream of or within cartilage development (results in development of nasal capsule) [mutant phenotype: PMID 8631261]
- Pax7 acts causally upstream of or within positive regulation of myoblast proliferation [mutant phenotype: PMID 22862948]
- Pax7 acts causally upstream of or within chromatin remodeling [mutant phenotype: PMID 23070814]
- Pax7 acts causally upstream of or within regulation of chromatin organization [direct assay: PMID 22862948]
- Pax7 acts causally upstream of or within regulation of DNA-templated transcription [author statement supported by traceable reference: PMID 10197584]
- Pax7 acts causally upstream of or within regulation of gene expression [mutant phenotype: PMID 23070814]
- Pax7 acts causally upstream of or within spinal cord association neuron differentiation [genetic interaction: PMID 9858722]
- Pax7 acts causally upstream of or within regulation of cell fate commitment [mutant phenotype: PMID 23070814]
- Pax7 acts causally upstream of or within neuron fate commitment (results in commitment to interneuron) [genetic interaction: PMID 9858722]
- Pax7 acts causally upstream of or within skeletal muscle tissue regeneration [mutant phenotype: PMID 9608680]
- Pax7 has protein binding; input Paxbp1; occurs in skeletal muscle tissue [physical interaction: PMID 22862948]
- Pax7 has sequence-specific DNA binding [direct assay: PMID 23070814]
Other statements:
- Pax7 (located in nucleus (part of motor neuron; part of future spinal cord)) [direct assay: PMID 9230312]
- Pax7 (located in nucleus) [direct assay: PMID 22358842]
- Pax7 (part of transcription regulator complex) [author statement supported by traceable reference: PMID 10197584]